Automatic matches of the figure's words to Homo sapiens gene names (unchecked): UBR5, POSTN, ICAM1, EGF, EGFR, VEGFC, CCL18, CD163, ARG1, ZEB1, CDH1, GPT, CD47, SIRPA, CCR5, TAM, HBEGF, MMP9, CD24

Caption: Role of TAMs in spheroid formation, survival and metastasis. TAM-secreted VEGF binds to its receptor KDR/Flk-1 on endothelial cells, then decrease expression of junctional protein claudin-5 on endothelial cells, increase vascular permeability and contributes to ascites accumulation. Macrophages are recruited to ascites by soluble factors released by cancer cells including UBR5, M-CSF and POSTN, and chemokines released by TAMs, such as CCL18. TAM spheroids in ascites primarily detach from the primary tumor. TAM-derived EGF activates EGFR on cancer cells and increases expression of VEGF-C and VEGFR3 in cancer cells. EGF also increases the expression of αMβ2 integrin in TAMs and ICAM-1 in cancer cells to facilitate adhesion between TAMs and cancer cells. TAM-released chemokine CCL18 interacts with CCR8 to promote EMT of cancer cells. TAMs promote anoikis and drug resistance via the activation of STAT3 and Sonic hedgehog pathways and upregulation of P-gp and MRP1 in cancer cells and promote immune escape via suppressed phagocytosis of TAMs via SIRPα, inhibit T cell proliferation via B7-H4 and PD-L1 and increase Treg recruitment via CCL12. MIP-1β secreted by TAMs binds to CCR5, resulting in overexpression of P-selectin on the mesothelial cell surface. Cancer cells attached to P-selectin via CD24. TAM-derived soluble factors (such as FLT3L, leptin and HB-EGF) increase expression of MMP-9 which mediates spheroid spreading and invasion. TAM, tumor-associated macrophage; VEGF, vascular endothelial growth factor; KDR, kinase insert domain receptor; Flk, fetal liver kinase; UBR, ubiquitin protein ligase E3 component N-recognin; M-CSF, macrophage colony-stimulating factor; POSTN, periostin; CCL, chemokine (C-C motif) ligand; EGFR, epidermal growth factor receptor; CCR, C chemokine receptor; P-gp, P-glycoprotein; MRP, multidrug resistance-associated protein; SIRP, signal regulatory proteins; ASK, apoptosis signal-regulating kinase; ZEB, Zinc finger E-box binding homeobox; EMT, epithelial-mesenchymal transition; ICAM, intercellular adhesion molecule; VE-CAD, vascular endothelial-cadherin; B7-H4, B7 homolog 4; PD-L1, programmed cell death-ligand 1; MIP, macrophage Inflammatory Protein-1; Treg, regulatory T cells; FLT3L, FMS-like tyrosine kinase 3 ligand; HB, heparin-binding epidermal growth factor-like growth factor
Paper: Beyond tumor-associated macrophages involved in spheroid formation and dissemination: Novel insights for ovarian cancer therapy (Review). Yuchen Liu, et al. Int J Oncol. 2024 Dec;65(6). PMC11575928, F3
Pathway figure: TAMs in spheroid formation, survival and metastasis
